Automatic matches of the figure's words to Homo sapiens gene names (unchecked): FGF23, CCL13, ATP8A2, BTF3P11, TNFRSF11B, TNFSF10, TNFSF11, TNFRSF11A, TNFRSF10C, TNFRSF10A, EPHB2, MAPK1, MAPK3, EIF2AK3

Caption: Proposed model of BDF-mediated axis of bone-circulating system. a Elevated levels of circulating FGF23 enhance the expression and activity of NCC in the distal renal tubules, subsequently resulting in renal sodium retention, volume expansion, hypertension and hypertrophy. b Sclerostin inhibition results in the development of abdominal aortic aneurysms and atherosclerosis. However, high serum concentrations of sclerostin correlate with increased atherosclerosis, severe vascular calcification, and elevated arterial stiffness. c The role OPG in the pathophysiology of vascular calcification. OPG interacts with RANKL, thereby obstructing the RANKL/RANK signaling pathway. Additionally, OPG demonstrates direct agonistic properties on vascular endothelial cells through its heparin-binding domain. Furthermore, OPG acts as a competitive inhibitor of TRAIL by hindering TRAIL-death receptor interactions
Paper: Bone-derived factors mediate crosstalk between skeletal and extra-skeletal organs. Tailin He, et al. Bone Res. 2025;13(NA). PMC12044029, F5
Pathway figure: Proposed model of BDF-mediated axis of bone-circulating system
